# Pemt, phosphatidylethanolamine N-methyltransferase (Rattus norvegicus)

Lipid-related gene in the LIPID MAPS Proteome Database (LMP012514). Gene ID 25511. UniProt Q08388.

Synonyms: Pempt; PHOMETH;
Map Location: 10q22
EC Number: 2.1.1.17
Summary: catalyzes the conversion of phosphatidylethanolamine to phosphatidylcholine [RGD, Feb 2006]
Catalytic Activity: S-adenosyl-L-methionine + phosphatidyl-N- dimethylethanolamine = S-adenosyl-L-homocysteine + phosphatidylcholine
Catalytic Activity: S-adenosyl-L-methionine + phosphatidyl-N- methylethanolamine = S-adenosyl-L-homocysteine + phosphatidyl-N- dimethylethanolamine
Catalytic Activity: S-adenosyl-L-methionine + phosphatidylethanolamine = S-adenosyl-L-homocysteine + phosphatidyl-N-methylethanolamine. {ECO:0000255 PROSITE- ProRule:PRU00931}.
Function: Catalyzes three sequential methylation reactions of phosphatidylethanolamine (PE) by AdoMet, thereby producing phosphatidylcholine (PC).
Pathway: Phospholipid metabolism; phosphatidylcholine biosynthesis
Similarity: Belongs to the class VI-like SAM-binding methyltransferase superfamily. PEMT/PEM2 methyltransferase family
Subcellular Location: Endoplasmic reticulum membrane {ECO:0000305}; Multi-pass membrane protein . Mitochondrion membrane ; Multi-pass membrane protein .
Tissue Specificity: Liver.
KEGG pathways: Glycerophospholipid metabolism; Metabolic pathways; Phosphatidylcholine (PC) biosynthesis, PE => PC
BioCyc pathways: phosphatidylcholine biosynthesis V
GO function: phosphatidylethanolamine binding (IDA); phosphatidylethanolamine N-methyltransferase activity (IDA); phosphatidyl-N-dimethylethanolamine N-methyltransferase activity (IEA); phosphatidyl-N-methylethanolamine N-methyltransferase activity (IEA); S-adenosylmethionine-dependent methyltransferase activity (IDA)
GO process: glycerophospholipid metabolic process (IMP); negative regulation of cell proliferation (IMP); phosphatidylcholine biosynthetic process (IDA); positive regulation of lipoprotein metabolic process (IMP); response to amino acid (IEP); response to drug (IDA); response to ethanol (IEP); response to nutrient (IEP); response to vitamin (IDA); S-adenosylhomocysteine metabolic process (IDA); S-adenosylmethionine metabolic process (IDA)
GO component: brush border membrane (IDA); endoplasmic reticulum (IEA); integral component of membrane (IEA); membrane (IDA); mitochondrion (IEA); sarcolemma (IDA)
Domains: Phosphatidyl-N-methylethanolamine/N-methyltransferase; Phospholipid methyltransferase